Pathway figure: Proliferation induced by androgen independent pathways
Paper: PROSTATE CANCER: Re-focusing on Androgen Receptor Signaling. Maria Nieto, et al. Int J Biochem Cell Biol. ;39(9):1562-1568. PMC2000831, Figure 3
Text mining of the figure suggests these Homo sapiens genes: AR, EGF, TGFA

Caption: Proliferation induced by androgen independent pathways. (A) Hypersensitive pathway: Lower levels of androgen can activate signaling through the AR transcription factor. This state is usually achieved by amplification of the receptor itself, but it can also occur in the presence of activating mutations. (B) Promiscuous pathway: Mutations allow non-androgenic steroid hormones to bind and activate AR signaling. (C) Outlaw pathway: AR is activated independently of ligand binding by growth factors, cytokines, interleukins, cytoplasmic kinases or nuclear co-activators. Importantly A, B and C rely in the presence of an active AR complex. (D) Bypass pathway: Alternative survival pathways are activated and promote proliferation in the absence of androgens. The presence of an active AR is not required. Classification adapted from ().
